Relations of Homo sapiens LGALS1 in Comparative Toxicogenomics Database, through Pathway Commons
Gene-to-gene relations here were derived automatically, often by joining two papers through a shared chemical. They need not mean that one gene acts on the other.

LGALS1 catalyses a step that precedes the step catalysed by IL1B [PMID 20695460].
LGALS1 changes the state of ATP5PF [PMID 15949477, 20695460]; BCL2 [PMID 17136320, 20695460]; BID [PMID 19464277, 20695460, 23660334]; CASP3 [PMID 19464277, 20695460, 23660334, 26884717]; IL2 [PMID 20695460, 22429591]; MMP2 [PMID 11929863, 17561096, 20695460]; PARP1 [PMID 20695460, 24100277]; PRNP [PMID 19697239, 20695460]; PTK2 [PMID 16124896, 17888894, 19464277, 20695460, 22440610, 22710416 and 2 more]; TP53 [PMID 17136320, 20695460, 22886373].
LGALS1 controls consumption of ethanol [PMID 20695460].
LGALS1 controls expression of ANXA5 [PMID 20695460]; BECN1 [PMID 30365942]; HMOX1 [PMID 20695460]; MAP1LC3B [PMID 30365942]; SQSTM1 [PMID 30365942].
LGALS1 controls production of reactive oxygen species [PMID 20695460].
LGALS1 has its expression controlled by IFNA1 [PMID 20370541]; IFNA13 [PMID 20370541]; NOG [PMID 27188386].
LGALS1 has its state changed by AQP7 [PMID 11972053, 32406909]; AQP9 [PMID 11972053, 19341753, 32406909]; AS3MT [PMID 28537708, 32406909]; CTSL [PMID 23968587, 32406909]; GSTO1 [PMID 16930657, 32406909]; OGA; PNP [PMID 12928150, 19248796, 32406909]; SLCO1B1 [PMID 16479312, 32406909].
LGALS1 is affected by (-)-epigallocatechin 3-gallate [PMID 35701726]; 17beta-estradiol [PMID 23019147, 23373633, 31646340, 32145629]; 2,2',4,4'-Tetrabromodiphenyl ether [PMID 31675489]; 2,3,7,8-tetrachlorodibenzodioxine [PMID 20106945, 20959002, 21632981, 26290441, 28922406]; 2,3-dimethoxynaphthalene-1,4-dione [PMID 17547211]; 3-methyladenine [PMID 30365942]; 3-methylcholanthrene [PMID 22579512]; 5-aza-2'-deoxycytidine [PMID 23300844]; 8-Br-cAMP [PMID 22079614]; Aroclor 1254 [PMID 16934159]; Arsenic Trioxide [PMID 20458559, 21596116]; Benzo[k]fluoranthene [PMID 22579512]; CD437 [PMID 12958071]; Cuprizon [PMID 34122009]; Delta(9)-tetrahydrocannabinol [PMID 32103029]; Enterolactone [PMID 19167446]; Indeno[1,2,3-cd]pyrene [PMID 22579512]; L-ascorbic acid [PMID 17639512]; N-nitrosodimethylamine [PMID 17547211, 25380136]; Nicotine [PMID 23825647]; Resveratrol [PMID 19371625, 24802182]; Rosiglitazone [PMID 19556978]; aflatoxin B1 [PMID 20106945]; all-trans-retinoic acid [PMID 15498508, 17218384, 33167477]; arsenite(3-) [PMID 31646340, 32406909].
LGALS1 is affected by artenimol; atrazine [PMID 22378314]; benzene [PMID 20036648]; benzo[a]pyrene [PMID 20106945, 21632981, 22228805, 22316170, 22579512, 24464499 and 4 more]; bis(2-ethylhexyl) phthalate [PMID 19850644, 31163220]; bisphenol A [PMID 19371625, 30816183, 31675489, 32528016, 34585602, 34947998 and 3 more]; cadmium atom [PMID 31646340]; cadmium dichloride [PMID 24419708, 24527689, 26472689]; camptothecin [PMID 19483324]; capsaicin [PMID 18991268]; carbamazepine [PMID 25979313]; chloropicrin [PMID 26352163]; chlorpyrifos [PMID 25424538]; chrysene [PMID 22579512]; cisplatin [PMID 23300844, 27594783]; cobalt dichloride [PMID 19376846, 24386269]; copper(II) oxide [PMID 25470785]; copper(II) sulfate [PMID 19549813]; coumestrol [PMID 19167446]; cyclophosphamide [PMID 17403535]; cyclosporin A [PMID 19770486, 20106945, 25562108, 27989131]; decabromodiphenyl ether [PMID 24834073]; dibenz[a,h]anthracene [PMID 22579512]; dicrotophos [PMID 28302478]; dimethyl sulfoxide [PMID 24834073].
LGALS1 is affected by diuron [PMID 35967413]; dorsomorphin [PMID 27188386]; doxorubicin [PMID 29385562, 29803840]; entinostat [PMID 27188386]; enzyme inhibitor [PMID 23301498]; formaldehyde [PMID 18045764]; fulvestrant [PMID 31646340]; genistein [PMID 19371625]; glycidyl methacrylate [PMID 36641056]; haloperidol [PMID 34122009]; hydralazine [PMID 17183730]; ibuprofen [PMID 18351690]; imidazopyrazole [PMID 30388846]; iron dichloride [PMID 35984750]; isobutanol [PMID 29432896]; ivermectin [PMID 32959892]; lead(0) [PMID 28903495]; malathion [PMID 32069766]; microcystin RR [PMID 19111056]; naphthalene [PMID 18978301, 22579512]; naphthoquinone; ouabain [PMID 17268060, 18247327]; panobinostat [PMID 27188386]; perfluorooctanoic acid [PMID 26879310]; phenanthrene [PMID 22579512].
LGALS1 is affected by phenylmercury acetate [PMID 26272509, 27188386]; quercetin [PMID 17639512, 21632981]; sodium arsenite [PMID 21596116, 29459688]; sodium dichromate [PMID 17685462]; sulforaphane [PMID 31838189]; sunitinib [PMID 31533062]; tamibarotene [PMID 15498508]; temozolomide [PMID 31758290]; tetraphene [PMID 22579512]; thapsigargin [PMID 22378314]; trichostatin A [PMID 24935251, 26272509, 27188386]; triclosan [PMID 30510588]; tris(2-butoxyethyl) phosphate [PMID 29024780]; valproic acid [PMID 15345369, 17183730, 19101580, 19136453, 21427059, 23179753 and 8 more]; vorinostat [PMID 27188386]; zearalenone [PMID 19371625]; zidovudine [PMID 20370541].
LGALS1 is in a complex with G3BP1.